Candidate Homo sapiens genes, from OCR of the figure and alias matching: TAB2, KEAP1, TNF, IRAK1, IRAK4, MYD88, TRAF6, PARK7

Caption: Regulation of ROS/RNS on transcription sensitive genes. (1) Activation of the TLR4 pathway by LPS/TNF-α and stimulation of NF-κB mediated proinflammatory cytokines and oxidative stress generation, further activation of NRF2 by ROS. (2) Plasma redox status as intracellular signaling molecule and activation of NF-κB. (3) Plasma ROS induce cellular expression of NADPH oxidase and production of superoxide. Oxidative stress leads to mitochondrial dysfunction, cytochrome c release and apoptosis. Schematic representation shows sirtuins’ interaction with NRF-2 (which regulates the expression of antioxidant and detoxification genes) and SOD (which either activates SOD directly or through the FOXO3a transcription factor); Sirtuins block the NF-κB mediated transcription of several proinflammatory genes through the deacetylate NFκB p65 subunit.
Paper: Sirtuins and Sepsis: Cross Talk between Redox and Epigenetic Pathways. Anugraha Gandhirajan, et al. Antioxidants (Basel). 2022 Jan;11(1):3. PMC8772830, F1
Pathway figure: Sirtuins and Sepsis: Cross Talk between Redox and Epigenetic Pathways
